SOX6 (SRY-box transcription factor 6)
Homo sapiens, TRRUST v2

Content: regulatory links found by sentence-based text mining and checked by hand

Activated targets (2):
- CDKN1A (cyclin dependent kinase inhibitor 1A): PMID 21084391
- TP53 (tumor protein p53): PMID 21084391

Repressed targets (4):
- CTNNB1 (catenin beta 1): PMID 21084391
- CCND1 (cyclin D1): PMID 21084391
- CCNA2 (cyclin A2): PMID 21084391
- CDK4 (cyclin dependent kinase 4): PMID 21084391
